Category: nuclear pore
Organism: Homo sapiens
Source: HumanCellMap, localization

Members (25):
AHCTF1, ANO5, BHLHE40, GLE1, KLHL11, KPNA1, KPNA5, MCM3AP, NUP107, NUP153, NUP160, NUP188, NUP35, NUP42, NUP50, NUP54, NUP58, NUP62, NUP85, NUP93, NUP98, NXF1, POM121, POM121C, SENP1